Measured equilibrium constants and enthalpies of enzyme-catalysed reactions
(R)-lactate(aq) + NAD(ox)(aq) = pyruvate(aq) + NAD(red)(aq)
  02ISO/KOI Method: spectrophotometry.
  - K' 0.0037, T 298.15 K, pH 8, rating C
D-2-hydroxy-n-butanoate(aq) + NAD(ox)(aq) = 2-oxobutanoate(aq) + NAD(red)(aq)
  02ISO/KOI Method: spectrophotometry.
  - K' 0.0028, T 298.15 K, pH 8, rating C
(R)-lactate(aq) + NAD(aq) = pyruvate(aq) + NADH(aq)
  Meinardus-Hager G.; Gdde G.; J. Comp. Physiol. B; 156 873 (1986) . Method: spectrophotometry. Buffer: potassium phosphate (0.20 mol dm-3).
  - K' 1.4E-05, T 298.15 K, pH 7, rating C
(R)-lactate(aq) + NAD(aq) = pyruvate(aq) + NADH(aq)
  Katz S.; Biochim. Biophys. Acta; 17 226 (1955). Method: calorimetry. Buffer: phosphate (0.15 mol dm-3).
  - T 298.15 K, pH 7.3, rating B

Thermodynamics of the reactions of D-lactate dehydrogenase (EC 1.1.1.28), NIST TECRDB.